Pathway: L-isoleucine biosynthesis
Organism: Xanthobacter versatilis

Class: Amino-acid biosynthesis

Sub-pathway: L-isoleucine from 2-oxobutanoate
Step 2 of 4: Ketol-acid reductoisomerase (NADP(+)), gene ilvC (Xaut_1490), UniProt A7IFE5, EC 1.1.1.86
  (2R)-2,3-dihydroxy-3-methylbutanoate + NADP(+) = (2S)-2-acetolactate + NADPH + H(+) [RHEA:22068]
  (2R,3R)-2,3-dihydroxy-3-methylpentanoate + NADP(+) = (S)-2-ethyl-2-hydroxy-3-oxobutanoate + NADPH + H(+) [RHEA:13493]
  Cofactors: Mg(2+)
  Function: Involved in the biosynthesis of branched-chain amino acids (BCAA). Catalyzes an alkyl-migration followed by a ketol-acid reduction of (S)-2-acetolactate (S2AL) to yield (R)-2,3-dihydroxy-isovalerate. In the isomerase reaction, S2AL is rearranged via a Mg-dependent methyl migration to produce 3-hydroxy-3-methyl-2-ketobutyrate (HMKB). In the reductase reaction, this 2-ketoacid undergoes a metal-dependent reduction by NADPH to yield (R)-2,3-dihydroxy-isovalerate.
  Evidence for the pathway: by sequence model
Step 3 of 4: Dihydroxy-acid dehydratase, gene ilvD (Xaut_0070), UniProt A7IBD6, EC 4.2.1.9
  (2R)-2,3-dihydroxy-3-methylbutanoate => 3-methyl-2-oxobutanoate + H2O [RHEA:24809]
  (2R,3R)-2,3-dihydroxy-3-methylpentanoate => (S)-3-methyl-2-oxopentanoate + H2O [RHEA:27694]
  Cofactors: [2Fe-2S] cluster, Mg(2+)
  Evidence for the pathway: by sequence model
